Irani2015 - Genome-scale metabolic model of P.pastoris N-glycosylation (BioModels BIOMD0000001096): Recombinant protein polymerization
Organism: Komagataella pastoris
6 reactions.

1. Alb-Redhill synthesis
   2436 ATP_C10H16N5O13P3 + 62 L-Alanine_C3H7NO2 + 62 L-Glutamate_C5H9NO4 + 36 L-Aspartate_C4H7NO4 + 28 L-Arginine_C6H14N4O2 + 17 L-Asparagine_C4H8N2O3 + 20 L-Glutamine_C5H10N2O3 + 24 L-Proline_C5H9NO2 + 60 L-Lysine_C6H14N2O2 + 13 Glycine_C2H5NO2 + 43 L-Valine_C5H11NO2 + 64 L-Leucine_C6H13NO2 + 9 L-Isoleucine_C6H13NO2 + 35 L-Phenylalanine_C9H11NO2 + 19 L-Tyrosine_C9H11NO3 + 28 L-Serine_C3H7NO3 + 2 L-Tryptophan_C11H12N2O2 + 30 L-Threonine_C4H9NO3 + 35 L-Cysteine_C3H7NO2S + 7 L-Methionine_C5H11NO2S + 16 L-Histidine_C6H9N3O2 -> 2436 ADP_C10H15N5O10P2 + Orthophosphate_H3O4P + Alb-Redhill  (cytosol)

2. INF synthesis
   780 ATP_C10H16N5O13P3 + 7 L-Alanine_C3H7NO2 + 12 L-Glutamate_C5H9NO4 + 13 L-Aspartate_C4H7NO4 + 14 L-Arginine_C6H14N4O2 + 5 L-Asparagine_C4H8N2O3 + 14 L-Glutamine_C5H10N2O3 + 7 L-Proline_C5H9NO2 + 10 L-Lysine_C6H14N2O2 + 13 Glycine_C2H5NO2 + 11 L-Valine_C5H11NO2 + 29 L-Leucine_C6H13NO2 + 3 L-Isoleucine_C6H13NO2 + 5 L-Phenylalanine_C9H11NO2 + 7 L-Tyrosine_C9H11NO3 + 13 L-Serine_C3H7NO3 + 2 L-Tryptophan_C11H12N2O2 + 11 L-Threonine_C4H9NO3 + 6 L-Cysteine_C3H7NO2S + 9 L-Methionine_C5H11NO2S + 4 L-Histidine_C6H9N3O2 -> 780 ADP_C10H15N5O10P2 + Orthophosphate_H3O4P + INF  (cytosol)

3. hIL4 synthesis
   612 ATP_C10H16N5O13P3 + 10 L-Alanine_C3H7NO2 + 10 L-Glutamate_C5H9NO4 + 4 L-Aspartate_C4H7NO4 + 9 L-Arginine_C6H14N4O2 + 7 L-Asparagine_C4H8N2O3 + 8 L-Glutamine_C5H10N2O3 + 3 L-Proline_C5H9NO2 + 12 L-Lysine_C6H14N2O2 + 6 Glycine_C2H5NO2 + 4 L-Valine_C5H11NO2 + 22 L-Leucine_C6H13NO2 + 6 L-Isoleucine_C6H13NO2 + 9 L-Phenylalanine_C9H11NO2 + 2 L-Tyrosine_C9H11NO3 + 9 L-Serine_C3H7NO3 + L-Tryptophan_C11H12N2O2 + 16 L-Threonine_C4H9NO3 + 7 L-Cysteine_C3H7NO2S + 2 L-Methionine_C5H11NO2S + 6 L-Histidine_C6H9N3O2 -> 612 ADP_C10H15N5O10P2 + Orthophosphate_H3O4P + hIL4  (cytosol)

4. chy synthesis
   988 ATP_C10H16N5O13P3 + 17 L-Alanine_C3H7NO2 + 10 L-Glutamate_C5H9NO4 + 8 L-Aspartate_C4H7NO4 + 15 L-Arginine_C6H14N4O2 + 9 L-Asparagine_C4H8N2O3 + 9 L-Glutamine_C5H10N2O3 + 17 L-Proline_C5H9NO2 + 14 L-Lysine_C6H14N2O2 + 21 Glycine_C2H5NO2 + 13 L-Valine_C5H11NO2 + 30 L-Leucine_C6H13NO2 + 12 L-Isoleucine_C6H13NO2 + 12 L-Phenylalanine_C9H11NO2 + 5 L-Tyrosine_C9H11NO3 + 15 L-Serine_C3H7NO3 + 3 L-Tryptophan_C11H12N2O2 + 15 L-Threonine_C4H9NO3 + 8 L-Cysteine_C3H7NO2S + 5 L-Methionine_C5H11NO2S + 9 L-Histidine_C6H9N3O2 -> 988 ADP_C10H15N5O10P2 + Orthophosphate_H3O4P + chy  (cytosol)

5. epo synthesis
   772 ATP_C10H16N5O13P3 + 20 L-Alanine_C3H7NO2 + 13 L-Glutamate_C5H9NO4 + 6 L-Aspartate_C4H7NO4 + 13 L-Arginine_C6H14N4O2 + 6 L-Asparagine_C4H8N2O3 + 7 L-Glutamine_C5H10N2O3 + 11 L-Proline_C5H9NO2 + 8 L-Lysine_C6H14N2O2 + 12 Glycine_C2H5NO2 + 13 L-Valine_C5H11NO2 + 33 L-Leucine_C6H13NO2 + 5 L-Isoleucine_C6H13NO2 + 4 L-Phenylalanine_C9H11NO2 + 4 L-Tyrosine_C9H11NO3 + 12 L-Serine_C3H7NO3 + 5 L-Tryptophan_C11H12N2O2 + 11 L-Threonine_C4H9NO3 + 5 L-Cysteine_C3H7NO2S + 2 L-Methionine_C5H11NO2S + 3 L-Histidine_C6H9N3O2 -> 772 ADP_C10H15N5O10P2 + Orthophosphate_H3O4P + epo  (cytosol)

6. PGHS synthesis
   2416 ATP_C10H16N5O13P3 + 31 L-Alanine_C3H7NO2 + 36 L-Glutamate_C5H9NO4 + 26 L-Aspartate_C4H7NO4 + 27 L-Arginine_C6H14N4O2 + 29 L-Asparagine_C4H8N2O3 + 31 L-Glutamine_C5H10N2O3 + 40 L-Proline_C5H9NO2 + 34 L-Lysine_C6H14N2O2 + 37 Glycine_C2H5NO2 + 35 L-Valine_C5H11NO2 + 57 L-Leucine_C6H13NO2 + 34 L-Isoleucine_C6H13NO2 + 38 L-Phenylalanine_C9H11NO2 + 27 L-Tyrosine_C9H11NO3 + 35 L-Serine_C3H7NO3 + 6 L-Tryptophan_C11H12N2O2 + 34 L-Threonine_C4H9NO3 + 13 L-Cysteine_C3H7NO2S + 15 L-Methionine_C5H11NO2S + 19 L-Histidine_C6H9N3O2 -> 2416 ADP_C10H15N5O10P2 + Orthophosphate_H3O4P + PGHS  (cytosol)